ICAP1-KRIT1 integrin activation complex
Organism: Homo sapiens
Complex Portal accession: CPX-983
Also called: ICAP1-CCM1 complex
Assembly: Heterodimer

Complex formation prevents the beta1-integrin binding protein ICAP1 from binding to, and limiting the activation of, beta1-integrin. ICAP1 is a known suppressor of integrin activation believed to act by competing with the integrin activators talin (Q9Y490) and kindlin (Q9BQL6) by competitively binding to the integrin beta1 cytoplasmic tail. Complex formation may also sequester ICAP1 to the nucleus.

Properties: The N-terminal region of KRIT1 binds ICAP1 via three NPxY-like motifs, completely overlapping with the region required for the interaction between ICAP1 and integrin beta1

Gene Ontology: integrin activation (GO:0033622)

Components:
- KRIT1 (Krev interaction trapped protein 1, UniProt O00522), 1 copy
- ITGB1BP1 (Integrin beta-1-binding protein 1, UniProt O14713), 1 copy

PDB structures: 4dx8, 4JIF
Evidence: physical interaction evidence used in manual assertion (ECO:0000353); intact:EBI-12727032
References: PMID 23317506